Nuclear receptors in lipid metabolism and toxicity
Bos taurus pathway, WikiPathways WP981
This pathway was inferred from Homo sapiens pathway WP299 with a 92.0% conversion rate.
Classified as: lipid metabolic pathway

Nuclear receptors are transcription factors that are activated upon binding to its ligands. Initially, they had been classified as classic endocrine nuclear hormone receptors and orphan receptors. However, further studies have led to the identification of lipid ligands for some of these adopted orphan receptors, which are responsible for lipid metabolism, storage or elimination. One of the characteristics of these receptors is that they act by forming heterodimers with retinoid X receptor (RXR). The receptors include peroxisome proliferators-Activated receptors (PPARs) for fatty acids, liver X receptor (LCR) for oxysterols, Farnesoid X receptors (FXR) for bile acids and steroid xenobiotic receptor/X receptor (SXR/PXR or Nsil2) for xenobiotics. Other orphan receptors also require RXR for its functions are vitamin D receptor (VDR) for vitamin D and retinoic acid receptor (RAR) for retinoid acids, although these receptors are not involved in lipid metabolism. Upon binding to various ligands, three classes of proteins are synthesized including lipid binding proteins, the ATP-binding cassette (ABC) transporters and cytochrome P450 member proteins which catalyzes lipid anabolism, metabolism and elimination.
In addition to lipid metabolism, some members of the cytochrome P450 family genes are responsible for activation of procarcinogens, detoxification of environmental toxins and metabolism of drugs and xenobiotics. In particular, CAR, Nsil2 and recently identified VDR are important in up-regulation of these cytochromes. Of all the human cytochrome P450 genes, only a few CYP1A2, CYP2C9, CYP2C19, CYP2D6, CYP2E1 and CYP3A4 account for most toxicity effects, specifically CYP3A is responsible for clearing approximately half of the clinically prescribed drugs. For instance, acetaminophen, one of the most commonly used drug, is toxic in high doses due to the activation of CAR and the drugs subsequent conversion to acetyl-p-benzoquinone imine (NAPQI) by CYP1A2, CYP2E1 and CYP3A.

How the pathway is wired (the order is not curated; it follows the arrows of the diagram):
1. (bta-mir-33a (MIR33A), bta-mir-33b (MIR33B)) inhibits ABCA1
2. Acetyl CoA leads to Fatty Acids
3. Acetyl CoA leads to Isoprenoids
4. Fatty Acids leads to PPARG
5. Fatty Acids leads to PPARD
6. Fatty Acids leads to PPARA
7. Fatty Acids leads to DIET
8. PPARG leads to (ABCA1, CYP4B1) (dashed line)
9. PPARD leads to ABCA1 (dashed line)
10. PPARA leads to (CYP4A11, ABCB4, ABCD2, ABCD3) (dashed line)
11. DIET leads to 1,25-Dihydroxy-Vitamins D3
12. 1,25-Dihydroxy-Vitamins D3 leads to VDR
13. VDR leads to (CYP2C9, CYP3A4, CYP2B6, CYP24A1) (dashed line)
14. Isoprenoids leads to Lanosterol
15. Lanosterol leads to 7-DehydroCholesterol
16. 7-DehydroCholesterol leads to 1,25-Dihydroxy-Vitamins D3 (catalysed by CYP27B1)
17. 7-DehydroCholesterol leads to Cholesterol
18. Cholesterol leads to Bile Acids (catalysed by CYP7A1)
19. Cholesterol leads to Oxysterol
20. Cholesterol leads to Steroids
21. Bile Acids leads to NR1H4
22. NR1H4 leads to (ABCB11, CYP8B1, CYP7A1) (dashed line)
23. Oxysterol leads to NR1H3
24. NR1H3 leads to (ABCG5, ABCG1, CYP7A1, ABCA1, abcg6) (dashed line)
25. Steroids leads to NR1I3
26. Steroids leads to NR1I2
27. NR1I3 leads to (CYP3A4, CYP1A2, ABCC3, CYP2B6, CYP2E1, CYP2C9) (dashed line)
28. NR1I2 leads to (ABCC2, CYP3A4, ABCB1a, ABCB1, CYP2C9) (dashed line)
29. DIET leads to Retinoic acid
30. DIET leads to Cholesterol
31. DIET leads to Xenobiotics
32. Retinoic acid leads to RARG
33. Retinoic acid leads to RARA
34. Retinoic acid leads to RARB
35. RARG leads to CYP26A1 (dashed line)
36. RARA leads to CYP26A1 (dashed line)
37. RARB leads to CYP26A1 (dashed line)
38. Xenobiotics leads to NR1I3
39. Xenobiotics leads to NR1I2
40. (bta-mir-33a (MIR33A), bta-mir-33b (MIR33B)) inhibits ABCB1

Also drawn, without a connecting line: (bta-mir-33b (MIR33B), bta-mir-33a (MIR33A))

Members (35): ABCA1, CYP3A4, PPARA, ABCC2, PPARG, NR1I2, ABCB11, RARA, CYP8B1, CYP1A2, ABCG5, ABCG1, MIR33B, MIR33A, CYP2C9, CYP26A1, NR1I3, VDR, ABCC3, CYP4A11, CYP2B6, CYP7A1, RARB, CYP27B1, RARG, CYP4B1, ABCB4, CYP24A1, NR1H3, NR1H4, CYP2E1, ABCD2, PPARD, ABCD3, ABCB1

Compounds: Xenobiotics (CHEBI:35703), Fatty Acids (CHEBI:35366), Steroids (CHEBI:35341), Cholesterol (CAS 57-88-5), 7-DehydroCholesterol (CAS 434-16-2), 1,25-Dihydroxy-Vitamins D3 (CHEBI:17823), Bile Acids (CHEBI:3098), Retinoic acid (HMDB0001852), Acetyl CoA (CAS 72-89-9), Lanosterol (CHEBI:16521), Oxysterol (CHEBI:53030), Isoprenoids (CHEBI:24913)

Notes on components:
- NR1H4: Farnesoid X-activated receptor